Organism: Mus musculus
Source: CORUM
Purification: electrophoretic mobility shift assay
Reference: PMID 14717705

Subunits (4):
- Aph1a (aph1 homolog A, gamma secretase subunit): Gamma-secretase subunit APH-1A
- Ncstn (nicastrin): Nicastrin
- Psen1 (presenilin 1): Presenilin-1
- Psenen (presenilin enhancer gamma secretase subunit): Gamma-secretase subunit PEN-2

Complex: Gamma-secretase complex (Aph1a, Psen1, Psenen, Ncstn)
Proteolytic cleavage within the hydrophobic transmembrane domains of Notch and APP are intimately associated with a multimeric gamma-secretase complex that contains the presenilin-1 or presenilin-2 and the membrane glycoprotein nicastrin. Three variants of APH1 (APH1A short, APH1A long and APH1B) as well as two presenillin variants (PSEN1 and PSEN2) allow the formation of six different gamma-secretase complexes.
Synonyms: presenilin complex
Functions: protein processing; regulation of sequence-specific DNA binding transcription factor activity; signaling; Notch signaling pathway; movement of cell or subcellular component; negative regulation of apoptotic process; plasma membrane; Golgi apparatus
